MIRLET7B (Homo sapiens): relations recorded in Comparative Toxicogenomics Database

MIRLET7B is affected by 17beta-hydroxy-5alpha-androstan-3-one [PMID 25846647]; Benzo[k]fluoranthene [PMID 23993976]; Carbon [PMID 26068961]; Mercury [PMID 26252056]; N-acetylsphingosine [PMID 20145152]; all-trans-retinoic acid [PMID 23903816]; arsenite(3-) [PMID 24704393]; biphenyl-4-amine [PMID 24857880]; cadmium atom [PMID 22562489, 24376830]; cadmium dichloride [PMID 27510461]; doxorubicin [PMID 26842497]; formaldehyde [PMID 21147603]; hydrogen peroxide [PMID 26339600]; manganese(II) chloride [PMID 28986288]; paracetamol [PMID 28545106, 30125006]; progesterone [PMID 30328349]; quercetin [PMID 25896587]; sodium arsenite [PMID 24431212, 34032870]; tetraphene [PMID 23993976].